Organism: Rattus norvegicus (Rat)

Sub-pathway: L-arginine from L-ornithine and carbamoyl phosphate
Step 2 of 3: Argininosuccinate synthase, gene Ass1, UniProt P09034, EC 6.3.4.5
  L-citrulline + L-aspartate + ATP = 2-(N(omega)-L-arginino)succinate + AMP + diphosphate + H(+) [RHEA:10932] PMID:19491403
  Location: Cytoplasm, cytosol
  Evidence for the pathway: curator inference (PMID:19491403)
Step 3 of 3: Argininosuccinate lyase, gene Asl, UniProt P20673, EC 4.3.2.1
  2-(N(omega)-L-arginino)succinate <=> fumarate + L-arginine [RHEA:24020]
  Regulation: Enzyme activity is regulated by acetylation.
  Evidence for the pathway: by similarity

Pathway: L-arginine biosynthesis (amino-acid biosynthesis) in Rattus norvegicus (Rat).
